# FYN-KHDRBS1-PAG1 complex

Organism: Homo sapiens
Source: CORUM
Cell line: anergic T cells
Purification: coimmunoprecipitation
Reference: PMID 17389760

In resting T cells, the cytoplasmic pool of KHDRBS1 (Sam68) seems to be constitutively associated with PAG1 and FYN, but not RasGAP (see FYN-KHDRBS1-PAG1-RASA1 complex; complex 8062).

Subunits (3):
- FYN (FYN proto-oncogene, Src family tyrosine kinase): Tyrosine-protein kinase Fyn
- KHDRBS1 (KH RNA binding domain containing, signal transduction associated 1): KH domain-containing, RNA-binding, signal transduction-associated protein 1
- PAG1 (phosphoprotein membrane anchor with glycosphingolipid microdomains 1): Phosphoprotein associated with glycosphingolipid-enriched microdomains 1

Synonyms: FYN-SAM68-PAG1 complex
Functions: T cell anergy
